MNXR204775: reaction in the MetaNetX namespace

Reaction: NADH + acetyl-CoA + 4,7,10-hexadecatrienoylcoa + H(+) = 2,6,9,12-octadecatetraenoylcoa + CoA + NAD(+) + H2O
Mass and charge balanced.

The same reaction in each source database:
- VMH FAOXC184C163m: Water + Nicotinamide adenine dinucleotide + Coenzyme A + 2,6,9,12-octadecatetraenoylcoa => h + Nicotinamide adenine dinucleotide - reduced + Acetyl-CoA + 4,7,10-hexadecatrienoylcoa
- VMH FAOXC184C163x: Nicotinamide adenine dinucleotide + Coenzyme A + Water + 2,6,9,12-octadecatetraenoylcoa => h + Nicotinamide adenine dinucleotide - reduced + Acetyl-CoA + 4,7,10-hexadecatrienoylcoa
